chromosomal replication initiator protein
KEGG ortholog K02313
Symbol: dnaA

Pathways:
* Two-component system (map02020)
* Cell cycle - Caulobacter (map04112)

Functional classification:
* KEGG Orthology (KO) > Brite Hierarchies > Protein families: genetic information processing > DNA replication proteins
* KEGG Orthology (KO) > Brite Hierarchies > Protein families: genetic information processing > Chromosome and associated proteins
* DNA replication proteins > Prokaryotic type > DNA Replication Initiation Factors > Initiation factors (bacterial)
* Chromosome and associated proteins > Prokaryotic type > Nucleoid associated proteins > Other nucleoid associated proteins

Genes in model organisms:
* Escherichia coli K-12 MG1655: dnaA
* Bacillus subtilis subsp. subtilis 168: dnaA
* Mycobacterium tuberculosis H37Rv: dnaA
* Pseudomonas aeruginosa PAO1: dnaA
* Synechocystis sp. PCC 6803: dnaA

Cross-references:
* COG: COG0593

References:
* Azam TA and Ishihama A. Twelve species of the nucleoid-associated protein from Escherichia coli. Sequence recognition specificity and DNA binding affinity. J Biol Chem 274:33105-13 (1999) doi:10.1074/jbc.274.46.33105
* Riber L and Lobner-Olesen A. Coordinated replication and sequestration of oriC and dnaA are required for maintaining controlled once-per-cell-cycle initiation in Escherichia coli. J Bacteriol 187:5605-13 (2005) doi:10.1128/JB.187.16.5605-5613.2005
